LysR family transcriptional regulator, cis,cis-muconate-responsive activator of cat and ben genes
KEGG ortholog K21756
Symbol: catM

[Functional classification]
  KEGG Orthology (KO) > Brite Hierarchies > Protein families: genetic information processing > Transcription factors
  Transcription factors > Prokaryotic type > Helix-turn-helix > LysR family

[Cross-references]
  COG: COG0583

[References]
  Collier LS et al. Regulation of benzoate degradation in Acinetobacter sp. strain ADP1 by BenM, a LysR-type transcriptional activator. J Bacteriol 180:2493-501 (1998) PMID:9573203
  Clark TJ et al. The benPK operon, proposed to play a role in transport, is part of a regulon for benzoate catabolism in Acinetobacter sp. strain ADP1. Microbiology 148:1213-23 (2002) doi:10.1099/00221287-148-4-1213
